MK2 inhibits TNF-mediated programmed cell death by catalyzing phosphorylation of RIPK1 (Human).
Organism: Homo sapiens
Type: Gene Ontology causal activity model
Gene products: CASP8, CFLAR, CYLD, FADD, MAPKAPK2, MLKL, RIPK1, RIPK3, TNF, TNFRSF1A, TRADD

Activities in causal order:
1. cytokine activity, enabled by TNF [PMID 16284179]
   input: TNFRSF1A [PMID 16284179]
   occurs in: extracellular region [PMID 6392892]
   part of: tumor necrosis factor-mediated signaling pathway [PMID 16284179]
   directly positively regulates (+) step 2 (TNFRSF1A tumor necrosis factor receptor activity) [PMID 16284179]

2. tumor necrosis factor receptor activity, enabled by TNFRSF1A [PMID 41922760]
   occurs in: plasma membrane [PMID 31937565]
   part of: tumor necrosis factor-mediated signaling pathway [PMID 41922760]
   directly positively regulates (+) step 3 (TRADD signaling adaptor activity) [PMID 41922760]

3. signaling adaptor activity, enabled by TRADD (part of tumor necrosis factor receptor superfamily complex) [PMID 41922760]
   input: TNFRSF1A [PMID 41922760]; RIPK1 [PMID 41922760]
   occurs in: cytoplasmic side of plasma membrane [PMID 7758105]
   part of: tumor necrosis factor-mediated signaling pathway [PMID 41922760]
   directly positively regulates (+) step 7 (RIPK1 signaling adaptor activity) [PMID 41922760]

4. cysteine-type deubiquitinase activity, enabled by CYLD [PMID 18485876]
   input: RIPK1 [PMID 18485876]
   part of: positive regulation of extrinsic apoptotic signaling pathway via death domain receptors [PMID 18485876]
   directly positively regulates (+) step 7 (RIPK1 signaling adaptor activity) [PMID 18485876]

5. cysteine-type endopeptidase inhibitor activity, enabled by CFLAR [PMID 21737330]
   input: CASP8 [PMID 21737330]
   part of: positive regulation of necroptotic process [PMID 21737330]
   directly negatively regulates (-) step 9 (CASP8 cysteine-type endopeptidase activity) [PMID 21737330]

6. protein serine/threonine kinase activity, enabled by MAPKAPK2 [PMID 28506461]
   input: RIPK1 [PMID 28506461]
   part of: negative regulation of extrinsic apoptotic signaling pathway via death domain receptors [PMID 28506461]
   directly negatively regulates (-) step 7 (RIPK1 signaling adaptor activity) [PMID 28506461]

7. signaling adaptor activity, enabled by RIPK1 (part of tumor necrosis factor receptor superfamily complex) [PMID 41922760]
   input: FADD [PMID 8612133]; TRADD [PMID 8612133]
   part of: positive regulation of apoptotic process [PMID 8612133]
   directly positively regulates (+) step 8 (FADD protein-macromolecule adaptor activity) [PMID 41922760]

8. protein-macromolecule adaptor activity, enabled by FADD [PMID 16762833]
   input: CASP8 [PMID 16762833]
   occurs in: cytoplasm [PMID 22510408]
   part of: extrinsic apoptotic signaling pathway via death domain receptors [PMID 9184224]
   directly positively regulates (+) step 9 (CASP8 cysteine-type endopeptidase activity) [PMID 16762833]

9. cysteine-type endopeptidase activity, enabled by CASP8 [PMID 21235526]
   input: RIPK1 [PMID 21235526]
   occurs in: cytoplasm [PMID 17167422]
   part of: negative regulation of ripoptosome assembly involved in necroptotic process (part of negative regulation of necroptotic process) [PMID 9184224]
   directly negatively regulates (-) step 11 (RIPK1 protein serine/threonine kinase activity) [PMID 21235526]

10. protein serine/threonine kinase activity, enabled by MAPKAPK2 [PMID 28506461]
   input: RIPK1 [PMID 28506461]
   part of: negative regulation of necroptotic process [PMID 28506461]
   directly negatively regulates (-) step 11 (RIPK1 protein serine/threonine kinase activity) [PMID 28506461]

11. protein serine/threonine kinase activity, enabled by RIPK1 [PMID 22817896]
   input: RIPK3 [PMID 22817896]
   occurs in: cytoplasm [GO_REF:0000024]
   part of: necroptotic signaling pathway [PMID 22817896]
   directly positively regulates (+) step 12 (RIPK3 protein serine/threonine kinase activity) [PMID 22817896]

12. protein serine/threonine kinase activity, enabled by RIPK3 [PMID 37884510]
   input: MLKL [PMID 37884510]
   occurs in: cytosol [PMID 22265413]
   part of: necroptotic signaling pathway [PMID 37884510]